LiuR regulon
Shewanella sp ANA-3, RegPrecise 3

Biological process: Branched-chain amino acid degradation
Regulator family: MerR
Regulator locus tag: Shewana3_1673
Regulog: LiuR - Shewanellaceae
Regulator type: Transcription factor
Regulation mode: repressor
Size: 29 genes in 9 operons
Method: comparative genomics reconstruction; positions are relative to the first gene's start codon

Regulated operons:
- ldh. Site: CCTTACGTTTACGTAAAG at -171 (score 6). Genes: ldh (Shewana3_1742): leucine dehydrogenase.
- gltB-gltD. Site: GTTAACGTTAACGTCAAG at -189 (score 5.7). Genes: gltB (Shewana3_3050): glutamate synthase, large subunit; gltD (Shewana3_3051): glutamate synthase, small subunit.
- aceB-Shewana3_2942. Site: GTTTACGTAAACGTAACA at -524 (score 5.6). Genes: aceB (Shewana3_2943): malate synthase A; Shewana3_2942: isocitrate lyase.
- thrA-thrB-thrC. Site: TATTACGTTTACGTCAAC at -373 (score 5.4). Genes: thrA (Shewana3_1139): aspartate kinase; thrB (Shewana3_1140): homoserine kinase; thrC (Shewana3_1141): threonine synthase.
- liuR-liuA-liuB-liuC-liuD-liuE-liuF-liuG. Site: CTTTACCTTTACGTAAAC at -59 (score 6). Genes: liuR (Shewana3_1673): branched chain amino acid metabolism regulator, MerR family; liuA (Shewana3_1672): isovaleryl-CoA dehydrogenase; liuB (Shewana3_1671): 3-methylcrotonyl CoA carboxylase, beta subunit; liuC (Shewana3_1670): methylglutaconyl-CoA hydratase; liuD (Shewana3_1669): methylcrotonyl-CoA carboxylase, biotin-containing subunit; liuE (Shewana3_1668): hydroxymethylglutaryl-CoA lyase; liuF (Shewana3_1667): acetyl-CoA:acetoacetate-CoA transferase, beta subunit; liuG (Shewana3_1666): acetyl-CoA:acetoacetate-CoA transferase, alpha subunit.
- ivdA-ivdB-ivdC-ivdD-ivdE-ivdF-ivdG. Site: CTTTACGTTCGCGTAAAC at -96 (score 5.9). Genes: ivdA (Shewana3_2771): 3-ketoacyl-CoA thiolase; ivdB (Shewana3_2770): methylmalonate-semialdehyde dehydrogenase; ivdC (Shewana3_2769): branched-chain acyl-CoA dehydrogenase; ivdD (Shewana3_2768): enoyl-CoA hydratase; ivdE (Shewana3_2767): 3-hydroxyisobutyryl-CoA hydrolase; ivdF (Shewana3_2766): 3-hydroxyisobutyrate dehydrogenase; ivdG (Shewana3_2765): 3-hydroxyacyl-CoA dehydrogenase.
- tyrR. Site: TTTTACGTTTGCGTAAAC at -137 (score 5.7). Genes: tyrR (Shewana3_2779): aromatic amino acid biosynthesis/transport transciptional regulator.
- etfB-etfA. Site: GTTGACGTTAACGTTAAC at -98 (score 5.7). Genes: etfB (Shewana3_1405): electron transfer flavoprotein, beta subunit; etfA (Shewana3_1406): electron transfer flavoprotein, alpha subunit.
- bkdA1-bkdA2-bkdB. Site: GTTTACGTTAACGTAATG at -90 (score 6.2). Genes: bkdA1 (Shewana3_2131): 3-methyl-2-oxobutanoate dehydrogenase complex, E1 component, alpha subunit; bkdA2 (Shewana3_2130): 3-methyl-2-oxobutanoate dehydrogenase complex, E1 component, beta subuni; bkdB (Shewana3_2129): 3-methyl-2-oxobutanoate dehydrogenase complex, E2 component.
